JHW 015
Danio rerio, Comparative Toxicogenomics Database, MeSH C402944

JHW 015 results in decreased expression of mRNA:
- ALOX5 (PMID 23539630)

Interactions in context:
- JHW 015 inhibits the reaction [JUN protein modified form binds to ALOX5 promoter] (PMID 23539630)
- JHW 015 inhibits the reaction [JUN protein modified form results in increased expression of ALOX5 mRNA] (PMID 23539630)
- CNR2 protein results in increased susceptibility to JHW 015 (PMID 23539630)

Effects on cell and tissue processes:
- JHW 015 affects embryonic liver development, in Embryo, Nonmammalian, Liver (PMID 26884397)
- 2,3,5-trimethyl-6-(12-hydroxy-5,10-dodecadiynyl)-1,4-benzoquinone promotes the reaction [JHW 015 results in decreased leukocyte migration], in Embryo, Nonmammalian (PMID 23539630)
- JHW 015 promotes the reaction [2,3,5-trimethyl-6-(12-hydroxy-5,10-dodecadiynyl)-1,4-benzoquinone results in decreased leukocyte migration], in Embryo, Nonmammalian (PMID 23539630)
- JHW 015 results in decreased leukocyte migration, in Embryo, Nonmammalian (PMID 23539630)
- MAPK8 protein modified form inhibits the reaction [JHW 015 results in decreased leukocyte migration], in Embryo, Nonmammalian (PMID 23539630)
